Candidate Homo sapiens genes, from OCR of the figure and alias matching: MAPK9, MAPK10, IL1R1, MAPK8, IL1B, JUN

Caption: Proposed pathways involved in the neuroprotective effects of telmisartan. The pro-inflammatory effects of interleukin-1 beta (IL-1β) in neurons are the consequence of binding to its IL-1R1 receptor, which in turn increases NADPH oxidase activation, reactive oxygen species (ROS) formation, c-Jun N-terminal kinase (JNK) and c-Jun activation, and IL-1 receptor 1 (IL-1R1) gene expression. This results in enhanced expression of COX-2 and prostaglandin E2 (PGE2). Telmisartan abrogates these pro-inflammatory effects of IL-1β by mechanisms involving inhibition of NADPH oxidase activation and the JNK/c-Jun pathway.
Paper: Telmisartan directly ameliorates the neuronal inflammatory response to IL-1β partly through the JNK/c-Jun and NADPH oxidase pathways. Tao Pang, et al. J Neuroinflammation. 2012;9:102-102. PMC3410820, Figure 10
Pathway figure: Proposed pathways involved in the neuroprotective effects of telmisartan
